MNXR200964: reaction in the MetaNetX namespace

Reaction: a 1,2-diacyl-sn-glycero-3-phosphoethanolamine-N-glycine (MNXM1133671) + [protein]-C-terminal L-amino acid (MNXM1563238) = [protein]-C-terminal L-amino acid-glycyl-phosphatidylethanolamide (MNXM1563231) + H2O (WATER)
Not balanced or not checked.

The same reaction in each source database:
- Rhea 67664: [protein]-C-terminal L-amino acid-glycyl-phosphatidylethanolamide + H2O = a 1,2-diacyl-sn-glycero-3-phosphoethanolamine-N-glycine + [protein]-C-terminal L-amino acid
